Pathway figure: Glutamine/Glutamate (GLN/GLU) cycle in neurons and astrocytes
Paper: Piscine Insights into Comparisons of Anoxia Tolerance, Ammonia Toxicity, Stroke and Hepatic Encephalopathy. Patrick J. Walsh, et al. Comp Biochem Physiol A Mol Integr Physiol. ;147(2):332-343. PMC1931516, F3

Caption: Glutamine/Glutamate (GLN/GLU) cycle in neurons and astrocytes. Glutamate released into the synaptic cleft is taken up by Na+ driven co-transport (GLT1) into astrocytes. Within the astrocyte GLU is enzymatically transformed to GLN by an ATP and NH4+ coupled reaction. GLN is transported by a glutamine/Na+ co-transporter (SN1) to the extracellular space and taken up by neurons by another Na+ coupled transporter (GlnT) and converted back to GLU by GLN synthetase and re-packaged into pre-synaptic vesicles. There is also a Na+ independent glutamine transport pathway but it is not shown. Two major effects of ammonia toxicity are shown. 1) Astrocytic swelling from intracellular accumulation of GLN. This is the result of putative inhibition of GLN export from the cell and osmotic swelling. 2) Excess synaptic GLU is thought to be caused by NH3 inhibition of astrocytic GLU uptake; the net effect is hyperstimulation of post-synaptic NMDAr. Acute NH3 exposure may excite NMDAr directly. Legend: GS represents glutamine synthetase; GLNase, glutaminase; GLT1, glutamate transporter; GlnT, neuronal glutamine tranporter; SN1, astrocytic glutamine transporter.
